One subsystem of OptFlux repository model iOG654, a genome-scale metabolic model of Natronomonas pharaonis: 6 reactions.
The model file names no subsystems; reactions are grouped by the subsystem or pathway that their identifiers have in BiGG, VMH, KEGG or MetaCyc, so a group may be only a fragment of its pathway.

reaction | equation | compartment | EC | gene rule | PMID
D-Fructose-2,6-bisphosphate 2-phosphohydrolase | D-Fructose 2,6-bisphosphate + H2O → Orthophosphate + D-Fructose 6-phosphate | intracellular | - | - | -
ATP:D-glucose 6-phosphotransferase | ATP + D-Mannose ⇌ ADP + D-Mannose 6-phosphate + H+ | intracellular | - | - | -
D-Mannose 6-phosphate 1,6-phosphomutase | D-Mannose 6-phosphate ⇌ D-Mannose 1-phosphate | intracellular | - | - | -
ATP:D-fructose 1-phosphotransferase | ATP + D-Fructose → ADP + D-Fructose 1-phosphate + H+ | intracellular | - | - | -
D-Fructose 1-phosphate D-glyceraldehyde-3-phosphate-lyase | D-Fructose 1-phosphate ⇌ Glycerone phosphate + D-Glyceraldehyde | intracellular | - | - | -
ATP:D-fructose 6-phosphotransferase | ATP + D-Fructose → ADP + D-Fructose 6-phosphate + H+ | intracellular | - | - | -

Subsystem: Fructose and mannose metabolism